# Choloyl-CoA
KEGG compound C01794
Also called: 3alpha,7alpha,12alpha-Trihydroxy-5beta-cholanoyl-CoA; 3alpha,7alpha,12alpha-Trihydroxy-5beta-cholan-24-one-CoA

[Properties]
  Formula: C45H74N7O20P3S
  Exact mass: 1157.3922
  Mol weight: 1158.09

[Reactions]
  ATP + Cholic acid + CoA <=> AMP + Diphosphate + Choloyl-CoA (R02794, EC 6.2.1.7)
  Choloyl-CoA + Glycine <=> CoA + Glycocholate (R03718, EC 2.3.1.65)
  Propanoyl-CoA + Choloyl-CoA <=> CoA + 3alpha,7alpha,12alpha-Trihydroxy-5beta-24-oxocholestanoyl-CoA (R03719, EC 2.3.1.176)
  Choloyl-CoA + Taurine <=> CoA + Taurocholate (R03720, EC 2.3.1.65)
  Deoxycholoyl-CoA + Cholic acid <=> Deoxycholic acid + Choloyl-CoA (R07295, EC 2.8.3.25)
  Choloyl-CoA + H2O <=> Cholic acid + CoA (R07296, EC 3.1.2.27)
  Lithocholoyl-CoA + Cholic acid <=> Lithocholic acid + Choloyl-CoA (R11539, EC 2.8.3.25)

[Pathways]
  Primary bile acid biosynthesis (map00120)
  Metabolic pathways (map01100)

[Modules]
  Bile acid biosynthesis, cholesterol => cholate/chenodeoxycholate (M00104)
  Conjugated bile acid biosynthesis, cholate => taurocholate/glycocholate (M00106)
  beta-Oxidation, peroxisome, tri/dihydroxycholestanoyl-CoA => choloyl/chenodeoxycholoyl-CoA (M00862)

[Networks]
  beta-Oxidation in peroxisome (nt06021)

[Classification]
  Lipids > ST  Sterol lipids > ST04 Bile acids and derivatives > ST0401 C24 bile acids, alcohols, and derivatives

[Cross-references]
  PubChem: 4921
  ChEBI: 15519
  J-GLOBAL: J614.038F
